Organism: Homo sapiens

Regulation collected from pathway and interaction resources:
Signalling regulators without a cited paper, each inhibits [this complex]: RFWD3 [KEGG-MEDICUS]

Intercellular roles and location: intracellular

Target: RPA1+RPA2+RPA3+RPA4
Identifier: complex of P15927_P27694_P35244_Q13156